Curated chemical-gene interactions, Comparative Toxicogenomics Database
Organism: Mus musculus

The compound results in decreased activity of protein:
- Nr3c1 (PMID 7887964)

Effects on cell and tissue processes:
- the compound results in decreased vasoconstriction, in Aorta (PMID 15519194)
- the compound inhibits the reaction [Endotoxins results in increased vasodilation], in Subcutaneous Tissue (PMID 6123488)

Compound: Phenoxybenzamine (MeSH D010643)
